INPP5E, inositol polyphosphate-5-phosphatase, 72 kDa (Macaca mulatta)

Lipid-related gene in the LIPID MAPS Proteome Database (LMP014262). Gene ID 710121. UniProt F7DRP8.

Synonyms: PMPCA;
Map Location: chromosome:15
KEGG pathways: Inositol phosphate metabolism; Metabolic pathways; Phosphatidylinositol signaling system
GO function: phosphatidylinositol-4,5-bisphosphate 5-phosphatase activity (IEA)
GO process: inositol phosphate dephosphorylation (IEA); phosphatidylinositol dephosphorylation (IEA)
GO component: axoneme (IEA); Golgi membrane (IEA)
Domains: Endonuclease/exonuclease/phosphatase; Inositol polyphosphate-related phosphatase